Protein: Lrrk2 (leucine-rich repeat kinase 2)
Organism: Mus musculus
Source: PhosphoSitePlus regulatory sites
Protein type: EC 2.7.11.1; KINASE; Kinase, protein; Protein kinase, Ser/Thr (non-receptor); Protein kinase, TKL
UniProt: Q5S006

Modified sites with a known effect (5):
- S910 phosphorylation: LVKRKSNsISVGEVY | function: molecular association, regulation; enzymatic activity, inhibited | process: autophagy, induced | protein binding: 14-3-3 beta (induced); 14-3-3 theta (induced); 14-3-3 zeta (induced); 14-3-3 epsilon (induced); 14-3-3 eta (induced) | PMID 20642453; 20659021; 37454104
- S935 phosphorylation: NAQRHSNsLGPVFDH | function: molecular association, regulation; enzymatic activity, inhibited; enzymatic activity, induced; phosphorylation | process: autophagy, induced | protein binding: 14-3-3 beta (induced); 14-3-3 theta (induced); 14-3-3 zeta (induced); 14-3-3 epsilon (induced); 14-3-3 gamma (induced); 14-3-3 eta (induced) | PMID 20642453; 20659021; 21390248; 33055242; 34871735; 37454104
- S955 phosphorylation: RKRKILSsDESLRSS | function: enzymatic activity, inhibited; phosphorylation | process: autophagy, induced | PMID 33055242; 37454104
- S973 phosphorylation: SHMRQSDsSSSLASE | function: enzymatic activity, inhibited | process: autophagy, induced | PMID 37454104
- S1292 phosphorylation: PNEMGKLsKIWDLPL | domain LRR_4 | process: autophagy, induced; apoptosis, induced; signaling pathway regulation | note: regulates the LRRK2-RAB10-NLRP3 pathway | PMID 37269951
